Citrate synthase 2, peroxisomal (CSY2, UniProt Q9LXS6)

Organism: Arabidopsis thaliana
EC: 2.3.3.16

Function
Peroxisomal citrate synthase required for the fatty acid respiration in seedlings, citrate being exported from peroxisomes into mitochondria during respiration of triacylglycerol (TAG). Indeed, complete respiration requires the transfer of carbon in the form of citrate from the peroxisome to the mitochondria

Reactions catalysed
Oxalacetic acid + Water + Acetyl-CoA => Coenzyme A + Hydrogen Ion + Citric acid